Curated chemical-gene interactions, Comparative Toxicogenomics Database
Organism: Rattus norvegicus

Effects on cell and tissue processes:
- [Caffeine affects regulation of metabolic process] which affects the abundance of the compound, in Serum (PMID 31568846)
- [Soot affects regulation of metabolic process] which results in increased abundance of the compound, in Serum (PMID 31437482)
- [Atorvastatin results in decreased steroid biosynthetic process] which results in decreased abundance of the compound, in Testis (PMID 29574565)

Compound: Cortodoxone (MeSH D003350)
